Pathway: L-arginine biosynthesis
Organism: Shewanella baltica (strain OS155 / ATCC BAA-1091)

Class: Amino-acid biosynthesis

Regulator: Arginine repressor, gene argR (Sbal_0608), UniProt A3D074
  Location: Cytoplasm
  Function: Regulates arginine biosynthesis genes.

Sub-pathway: L-arginine from L-ornithine and carbamoyl phosphate
Step 2 of 3: Argininosuccinate synthase, gene argG (Sbal_4121), UniProt A3DA23, EC 6.3.4.5
  L-citrulline + L-aspartate + ATP = 2-(N(omega)-L-arginino)succinate + AMP + diphosphate + H(+) [RHEA:10932]
  Location: Cytoplasm
  Evidence for the pathway: by sequence model
Step 3 of 3: Argininosuccinate lyase, gene argH (Sbal_4120), UniProt A3DA22, EC 4.3.2.1
  2-(N(omega)-L-arginino)succinate = fumarate + L-arginine [RHEA:24020]
  Location: Cytoplasm
  Evidence for the pathway: by sequence model

Sub-pathway: N(2)-acetyl-L-ornithine from L-glutamate
Step 2 of 4: Acetylglutamate kinase, gene argB (Sbal_4123), UniProt A3DA25, EC 2.7.2.8
  N-acetyl-L-glutamate + ATP = N-acetyl-L-glutamyl 5-phosphate + ADP [RHEA:14629]
  Location: Cytoplasm
  Function: Catalyzes the ATP-dependent phosphorylation of N-acetyl-L-glutamate.
  Evidence for the pathway: by sequence model
Step 3 of 4: N-acetyl-gamma-glutamyl-phosphate reductase, gene argC (Sbal_4124), UniProt A3DA26, EC 1.2.1.38
  N-acetyl-L-glutamate 5-semialdehyde + phosphate + NADP(+) = N-acetyl-L-glutamyl 5-phosphate + NADPH + H(+) [RHEA:21588]
  Location: Cytoplasm
  Evidence for the pathway: by sequence model
